MNXR182693: ALCOHOL-DEHYDROGENASE-NADP+-RXN.c.cornexp.CPD-8691_NAD_NADH_RETINAL

Reaction: NADH (MNXM10) + all-trans-retinal (MNXM1364167) = abieta-7,13-dien-18-ol (MNXM731892) + NAD(+) (MNXM8)
Not balanced or not checked.
EC numbers: 1.1.1.71 (alcohol dehydrogenase [NAD(P)(+)])

The same reaction in each source database:
- ModelSEED rxn39028 (ALCOHOL-DEHYDROGENASE-NADP+-RXN.c.cornexp.CPD-8691_NAD_NADH_RETINAL): NAD + Abietol = NADH + 3 H+ + Retinal
